Reaction: L-Cysteine <-> L-Cysteine (SABIO-RK)

Rattus norvegicus: enzyme, Slc7a8 (Q9WVR6), Slc3a2 (Q794F9), Slc7a8 (Q9WVR6). Source: Identification and functional characterization of a Na+-independent neutral amino acid transporter with broad substrate selectivity (PMID 10391916).
  - L-Cysteine => L-Cysteine; tissue small intestine; rate law Michaelis-Menten; recombinant; pH 7.4; Km(L-Cysteine) 0.000109 M, concentration(L-Cysteine) 3e-06 to 0.003 M